Pathway figure: Using Biological Pathway Data with Paxtools
Paper: Using Biological Pathway Data with Paxtools. Emek Demir, et al. PLoS Comput Biol. 2013 Sep;9(9):e1003194. PMC3777916, F3
Automatic matches of the figure's words to Homo sapiens gene names (unchecked): PGM1, RPE, RPIA

Caption: Different rules should be used dependent on the biological question at hand. For example a State Change interaction is inferred when the rule detects phosphorylation of p53 by p38. This is a useful relationship that can be applied to protein signaling cascade analysis from proteomics data. “Sequential Catalysis” rule on the other hand links entities that are responsible for catalyzing subsequent reactions. This is a relationship that frequently occurs in metabolic pathways and is useful for metabolomic studies where changes in the concentration of substrates are observed.
